Curated model of A. baumannii AB0057 (BioModels MODEL2406250011): Glycolysis/gluconeogenesis
Organism: Acinetobacter baumannii AB0057
27 reactions and 35 genes.

- ethanol + NAD+ ⇌ acetaldehyde + H+ + NADH in the cytoplasm. Alcohol dehydrogenase (ethanol) (EC 1.1.1.1, 1.1.1.71), encoded by g.1744.peg.2509 or g.1744.peg.3041 or g.1744.peg.1190 or g.1744.peg.1900 or g.1744.peg.1190 or g.1744.peg.1900 or g.1744.peg.3041 or g.1744.peg.2509.
- acetaldehyde + H2O + NAD+ → acetate + 2 H+ + NADH in the cytoplasm. Aldehyde dehydrogenase (acetaldehyde, NAD) (EC 1.2.1.3, 1.2.1.5), encoded by g.1744.peg.1649 or g.1744.peg.706 or g.1744.peg.1403 or g.1744.peg.16 or g.1744.peg.1796.
- acetate + ATP + CoA → Acetyl-CoA + AMP + Diphosphate in the cytoplasm. Acetyl-CoA synthetase (EC 6.2.1.1), encoded by 480119.5.peg.839.
- S-Acetyldihydrolipoamide + CoA ⇌ Acetyl-CoA + dihydrolipoamide in the cytoplasm. Pyruvate dehydrogenase (dihydrolipoamide) reversible (EC 2.3.1.12, 2.3.1.168), encoded by g.1744.peg.2396 or g.1744.peg.254.
- dihydrolipoamide + NAD+ → H+ + lipoamide + NADH in the cytoplasm. pyruvate dehydrogenase (dihydrolipoamide dehydrogenase) (EC 1.8.1.4), encoded by g.1744.peg.2801 or g.1744.peg.2927 or g.1744.peg.392.
- H+ + lipoamide + pyruvate → S-Acetyldihydrolipoamide + CO2 in the cytoplasm. Pyruvate dehydrogenase (lipoamide) (EC 1.2.4.1), no gene assigned.
- acetaldehyde + Thiamine diphosphate ⇌ Hydroxy ethyl Thiamin diphosphate in the cytoplasm. Thiamin diphosphate carboxylase, encoded by g.1744.peg.1169 or g.1744.peg.1169.
- D-Glycerate 2-phosphate ⇌ H2O + Phosphoenolpyruvate in the cytoplasm. Enolase (EC 4.2.1.11), encoded by 480119.5.peg.2155.
- ADP + H+ + Phosphoenolpyruvate → ATP + pyruvate in the cytoplasm. Pyruvate kinase (EC 2.7.1.40), no gene assigned.
- (S)-lactate + NAD+ ⇌ H+ + NADH + pyruvate in the cytoplasm. L-Lactate Dehydrogenase (EC 1.1.1.27), encoded by g.1744.peg.260 or g.1744.peg.260.
- ATP + H2O + pyruvate → AMP + 2 H+ + Phosphoenolpyruvate + phosphate in the cytoplasm. Phosphoenolpyruvate synthase (EC 2.7.9.2), encoded by g.1744.peg.1239.
- ATP + D-Fructose 1-phosphate → ADP + D-Fructose 1,6-bisphosphate + H+ in the cytoplasm. Fructose-1-phosphate kinase (EC 2.7.1.56), encoded by 480119.5.peg.2208.
- D-Fructose 1,6-bisphosphate ⇌ Dihydroxyacetone phosphate + Glyceraldehyde 3-phosphate in the cytoplasm. Fructose-bisphosphate aldolase (EC 4.1.2.13), encoded by 480119.5.peg.1740.
- Dihydroxyacetone phosphate ⇌ Glyceraldehyde 3-phosphate in the cytoplasm. Triose-phosphate isomerase (EC 5.3.1.1), encoded by 480119.5.peg.408.
- Glyceraldehyde 3-phosphate + NAD+ + phosphate ⇌ 3-Phospho-D-glyceroyl phosphate + H+ + NADH in the cytoplasm. Glyceraldehyde-3-phosphate dehydrogenase (EC 1.2.1.12, 1.2.1.59), encoded by 480119.5.peg.1279 or 480119.5.peg.579.
- 3-Phospho-D-glyceroyl phosphate ⇌ 2,3-bisphosphonato-D-glycerate(5-) + H+ in the cytoplasm. Diphosphoglyceromutase (EC 5.4.2.4), encoded by g.1744.peg.983 or g.1744.peg.3305.
- Glyceraldehyde 3-phosphate + NADP+ + phosphate ⇌ 3-Phospho-D-glyceroyl phosphate + H+ + NADPH in the cytoplasm. D-Glyceraldehyde-3-phosphate:NADP+ oxidoreductase(phosphorylating) (EC 1.2.1.13, 1.2.1.59), encoded by 480119.5.peg.2840 or 480119.5.peg.579.
- 3-Phospho-D-glycerate + ATP ⇌ 3-Phospho-D-glyceroyl phosphate + ADP in the cytoplasm. Phosphoglycerate kinase (EC 2.7.2.3), encoded by 480119.5.peg.1738.
- D-Fructose 1,6-bisphosphate + H2O → D-Fructose 6-phosphate + phosphate in the cytoplasm. Fructose-bisphosphatase (EC 3.1.3.11), encoded by 480119.5.peg.2900.
- beta-D-glucose 6-phosphate ⇌ D-Fructose 6-phosphate in the cytoplasm. Glucose 6 phosphate isomerase (EC 5.3.1.9), encoded by g.1744.peg.210.
- D-Glucose 6-phosphate ⇌ D-Fructose 6-phosphate in the cytoplasm. Glucose-6-phosphate isomerase (EC 5.3.1.9), encoded by 480119.5.peg.117.
- beta D-glucose ⇌ D-glucose in the cytoplasm. aldose 1-epimerase (glucose), reversible (EC 5.1.3.3), encoded by g.1744.peg.933.
- GTP + Oxaloacetate → CO2 + GDP + Phosphoenolpyruvate in the cytoplasm. Phosphoenolpyruvate Carboxykinase (GTP) (EC 4.1.1.32), encoded by 480119.5.peg.2972.
- ATP + D-Tagatose 6-phosphate → ADP + H+ + D-Tagatose 1,6-biphosphate in the cytoplasm. Phosphofructokinase (EC 2.7.1.11, 2.7.1.144, 2.7.1.56), encoded by unknown gene and g.1744.peg.1494.
- D-Glycerate 2-phosphate ⇌ 3-Phospho-D-glycerate in the cytoplasm. Phosphoglycerate mutase (EC 5.4.2.1, 5.4.2.11, 5.4.2.12), encoded by 480119.5.peg.319.
- D-Glucose 1-phosphate ⇌ D-Glucose 6-phosphate in the cytoplasm. Phosphoglucomutase (EC 5.4.2.2, 5.4.2.5, 5.4.2.8), no gene assigned.
- D-Glucose 6-phosphate ⇌ beta-D-glucose 6-phosphate in the cytoplasm. Glucose 6 phosphate isomerase (EC 5.3.1.9, 5.1.3.15), encoded by g.1744.peg.210.